Voltage-dependent L-type calcium channel subunit beta-1 (gene CACNB1, UniProt Q9MZL7, BMDBP02824)

Organism: Bos taurus
Type: enzyme
General function: Involved in calcium ion binding
Specific function: Regulatory subunit of L-type calcium channels (PubMed:10684870). Regulates the activity of L-type calcium channels that contain CACNA1A as pore-forming subunit (By similarity). Regulates the activity of L-type calcium channels that contain CACNA1C as pore-forming subunit and increases the presence of the channel complex at the cell membrane. Required for functional expression L-type calcium channels that contain CACNA1D as pore-forming subunit (By similarity). Regulates the activity of L-type calcium channels that contain CACNA1B as pore-forming subunit (PubMed:10684870).

Associated metabolites:
Calcium